Reaction: (R)-10-Hydroxystearate <-> H2O + Oleate (SABIO-RK)
KEGG Reaction: R02813
MetaNetX Reaction: MNXR147848
Rhea Reaction: 21852 21853 21854 21855
MetaCyc Reaction: OLEATE-HYDRATASE-RXN

Elizabethkingia meningoseptica: oleate hydratase (EC 4.2.1.53), ohyA (C7DLJ6). Source: Oleate hydratase catalyzes the hydration of a nonactivated carbon-carbon bond (PMID 19465645).
  - Oleate + H2O => (R)-10-Hydroxystearate; rate law Michaelis-Menten; recombinant; pH 8, 30 °C; Vmax 2.833e-06 ± 1.5e-06 katal g^-1, concentration(Oleate) 0.002 to 0.008 M, Km(Oleate) 0.00021 ± 0.00099 M
  - Oleate + H2O => (R)-10-Hydroxystearate; rate law Michaelis-Menten; recombinant; pH 8, 30 °C; Km(Oleate) 0.0003 ± 0.00026 M, concentration(Oleate) 0.002 to 0.008 M, Vmax 2.333e-06 ± 2.5e-07 katal g^-1
  - Oleate + H2O => (R)-10-Hydroxystearate; rate law Michaelis-Menten; recombinant; pH 8, 22 °C; concentration(Oleate) 0.002 to 0.008 M, Vmax 2.667e-06 ± 1.5e-06 katal g^-1, Km(Oleate) 0.000121 ± 0.001 M
  - Oleate + H2O => (R)-10-Hydroxystearate; rate law Michaelis-Menten; recombinant; pH 8, 22 °C; Vmax 6.5e-06 ± 1.167e-06 katal g^-1, concentration(Oleate) 0.002 to 0.008 M, Km(Oleate) 0.00056 ± 0.00054 M
  - Oleate + H2O => (R)-10-Hydroxystearate; rate law Michaelis-Menten; recombinant; pH 8, 22 °C; Vmax 5.667e-06 ± 6.667e-07 katal g^-1, concentration(Oleate) 0.002 to 0.008 M, Km(Oleate) 7.8e-05 ± 0.0022 M